Subunit: CHM
Organism: Homo sapiens

Complexes listed under this subunit:
1. HT_SC_Cluster313: CHM, CHML, GDI1, GDI2, JAZF1 [Compleat]
2. REP-RGGT-Rab complex: RAB3A, CHM, RABGGTA [CORUM; PMID 18532927]